A KEGG ortholog group

[Reactions catalysed]
2 ATP + 2 Indolepyruvate <=> 2 AMP + 2 Diphosphate + Didemethylasterriquinone D (R13526)
ATP + Indolepyruvate + Peptidyl-carrier protein <=> ATP + Diphosphate + (Indol-3-yl)pyruvoyl-[peptidyl-carrier protein] (R13527)
ATP + Indolepyruvate + (Indol-3-yl)pyruvoyl-[peptidyl-carrier protein] <=> ATP + Diphosphate + Didemethylasterriquinone D + Peptidyl-carrier protein (R13528)

[Pathways]
Tryptophan metabolism (map00380)

[Functional classification]
Enzymes > 6. Ligases > 6.4  Forming carbon-carbon bonds > 6.4.1  Ligases that form carbon-carbon bonds (only sub-subclass identified to date) > 6.4.1.12  this ortholog

This ortholog is didemethylasterriquinone D synthase.
KEGG ortholog K28345
Symbol: tdiA
EC: 6.4.1.12

[Cross-references]
COG: COG0318 COG3208

[References]
Balibar CJ et al. Terrequinone A biosynthesis through L-tryptophan oxidation, dimerization and bisprenylation. Nat Chem Biol 3:584-92 (2007) doi:10.1038/nchembio.2007.20
